H3K27-unmet (Histone H3lysine 27 unmethylated)
Signalling relations curated in SPIKE. Organism: Homo sapiens.

- Member of: H3 (complex)
- Upstream: H3K27-met activates (+) H3K27-unmet. Unreal regulation im the aim for map creation
- Upstream: EZH2 activates (+) the regulation of H3K27-met by H3K27-unmet by methylation, acting on H3K27-unmet [Shi 2007, PMID 17909537]
- Upstream: NSD3 activates (+) the regulation of H3K27-met by H3K27-unmet by methylation, acting on H3K27-unmet [Wu 2010, PMID 20084102] [Kim 2006, PMID 16682010]
- Upstream: EHMT1 activates (+) the regulation of H3K27-met by H3K27-unmet by methylation, acting on H3K27-unmet [Wu 2010, PMID 20084102]
- Downstream: H3K27-unmet activates (+) H3K27-met. Unreal regulation im the aim for map creation